# L-ribulose-5-phosphate 3-epimerase
EC 5.1.3.22
Class: Isomerases > Racemases and epimerases > Acting on carbohydrates and derivatives
Systematic name: L-ribulose-5-phosphate 3-epimerase
Also called: L-xylulose 5-phosphate 3-epimerase; UlaE; SgaU

## Reaction
  L-ribulose 5-phosphate = L-xylulose 5-phosphate

## Reactions in KEGG
  L-Ribulose 5-phosphate <=> L-Xylulose 5-phosphate (R03244)

## Substrates
  L-ribulose 5-phosphate

## Products
  L-xylulose 5-phosphate

## Pathways
  Pentose and glucuronate interconversions (map00040)
  Ascorbate and aldarate metabolism (map00053)
  Metabolic pathways (map01100)
  Microbial metabolism in diverse environments (map01120)

## Comment
  Along with EC 4.1.1.85, 3-dehydro-L-gulonate-6-phosphate decarboxylase, this enzyme is involved in a pathway for the utilization of L-ascorbate by Escherichia coli.

## Orthologs
  L-ribulose-5-phosphate 3-epimerase (ulaE, sgaU, K03079): E. coli sgbU, ulaE

## History
  EC 5.1.3.22 created 2005

## References
  Yew WS and Gerlt JA. Utilization of L-ascorbate by Escherichia coli K-12: assignments of functions to products of the yjf-sga and yia-sgb operons. J Bacteriol 184:302-6 (2002) PMID:11741871
